Systemic acute phase response leads to Atherosclerosis
Key event relationship 2860, AOP-Wiki
Upstream event: Systemic acute phase response
Downstream event: Atherosclerosis

Taxa (evidence): human (high)
Life stages: All life stages (high)
Sex: Male (high), Female (high)

Part of:
- Substance interaction with lung resident cell membrane components leading to atherosclerosis via acute phase response (AOP 237)

Description:
This KER presents the association between systemic acute phase response (Key event 1439) and atherosclerosis (Key event 1443) as the adverse outcome. Acute phase response is the systemic response to acute and chronic inflammatory states, that includes changes in plasma concentration of acute phase proteins (Gabay & Kushner, 1999). Atherosclerosis is defined as the thickening of the arterial wall towards the lumen (Widmaier et al., 2016). The relationship between the key events is explained through the acute phase protein serum amyloid A. The evidence for the KER is based on in vitro studies, animal studies (mice) and human epidemiological studies.

Evidence collection:
Targeted literature search focusing on mice and humans.

Weight of evidence:
Current knowledge supports a plausible SAA-centered pathway from systemic acute phase response to vascular lipid handling, endothelial activation, foam-cell formation, and plaque progression.

Biological plausibility:
The biological plausibility is high. The acute phase response promotes atherosclerosis in several ways:
- SAA directly promotes foam cell formation. During acute phase response, SAA, one of the major acute phase proteins, replaces apolipoprotein A-1 in high density lipoprotein (HDL). This replacement obstructs the reverse transport of cholesterol to the liver, allowing the accumulation of cholesterol in macrophages, turning them into foam cells (Lindhorst, Young, Bagshaw, Hyland, & Kisilevsky, 1997; McGillicuddy et al., 2009; Meek, Urieli-Shoval, & Benditt, 1994).
- Induction of acute phase response affects cholesterol homeostasis. Cholesterol synthesis mainly takes place in the liver and cholesterol circulates in the blood as part of HDL and low density lipoprotein (LDL) molecular complexes. In mice, induction of the acute phase response leads to profound changes in cholesterol biosynthesis and in blood levels of lipids (Bourdon et al., 2012; Lindhorst et al., 1997; Saber et al., 2014). When humans undergo acute phase response, LDL synthesis is increased, but LDL levels in blood decrease due to upregulation of LDL receptor activity. HDL blood levels decrease, and blood levels of triglycerides increase (Balci, 2011; Gabay & Kushner, 1999; Saber et al., 2014).
- Endothelial dysfunction has been proposed as a pro-atherosclerotic mechanism of particle inhalation. SAA has been shown to induce endothelial dysfunction by interaction with CD36, a SAA receptor expressed on macrophages and endothelial cells (Robertson et al., 2013; Wang et al., 2008).
The two major human acute phase response, SAA and C-reactive protein (CRP), have been shown to be closely correlated in humans (Baumann et al., 2018; Monse et al., 2018; Ridker, Hennekens, Buring, & Rifai, 2000), and both are biomarkers of future cardiovascular event risks (Ridker et al., 2000). However, Mendelian randomization studies show that genetic variation in the CRP gene correlate with CRP levels, but not with risk of coronary heart disease (Collaboration et al., 2011; Elliott et al., 2009). This suggests that CRP levels are not causally related to coronary heart disease, but correlate closely with the causal agent, which could be SAA.

Empirical evidence:
In vitro:
- In vitro, increasing concentrations of SAA (0 – 2 µM) induced a dose-response relationship of foam cell formation in the mouse macrophage cell line RAW264.7 (Lee, Kim, Baek, Choi, & Bae, 2013; Lee, Kim, Baek, Choi, Cho, et al., 2013). Mechanistically, SAA stimulates foam cell formation via FPR2 signaling (Lee, Kim, Baek, Choi, & Bae, 2013).
In vivo:
- In mouse model of periodontal disease, ApoE-/- mice were infected with a polymicrobial consortium (Porphyromonas gingivalis, Treponema denticola, and Tannerella forsythia). 16-weeks after infection, the infected mice presented elevated levels of SAA in comparison to control mice, in addition of increased plaque progression (Rivera et al., 2013).
- Male ApoE-/- mice overexpressing SAA1 presented higher levels of plasma SAA and an increase in atherosclerotic lesions (plaques) than non-SAA1 overexpressing ApoE-/- mice (Dong et al., 2011).
- After one injection of adenoviral vector encoding human SAA1, ApoE-/- mice presented elevated and transient levels of human SAA along with an increase in atherosclerotic lesions (Thompson et al., 2015).
- Overexpression of SAA3 led to increased levels of SAA3 and atherosclerosis lesions in ApoE-/- mice in comparison to control mice. In addition, when SAA3 was suppressed in ApoE−/− × SAA1.1/2.1-DKO (ApoE-/- mice deficient in SAA1 and SAA2), there was a significant decrease in atherosclerotic lesions (Thompson et al., 2018).
- Intratracheal instillation of human serum amyloid A once a week for 10 weeks in ApoE-/- mice (on Western-type diet) induced an increase in plasma SAA3 and atherosclerotic plaque progression (Christophersen et al., 2021).
Epidemiological evidence:
- SAA was moderately associated with angiographic coronary artery disease in women (21-86 years old) suspected on having myocardial ischemia (Johnson et al., 2004).
- C-reactive protein (CRP) levels were associated with an increased risk of coronary heart disease in men and women in prospective epidemiological studies (Pai et al., 2004).
- SAA and CRP levels were associated with future risk of coronary heart disease in a prospective epidemiological study (Ridker et al., 2000).
- In a large meta-analysis, CRP levels were strongly associated with risk of coronary heart disease across 48 epidemiological studies (Emerging Risk Factors et al., 2010).
Controlled clinical trial:
- Anti-inflammatory therapy targeting the interleukin(IL)-1β innate immunity pathway with an IL-1β antibody led to a significantly lowered CRP levels and significantly lowered the rate of recurrent cardiovascular events during 48 months of treatment as compared to placebo, independent of lipid-level lowering among patients with previous myocardial infarction (Ridker et al., 2017).

Uncertainties and inconsistencies:
Mendelian randomization studies have shown that CRP genotypes are not associated with risk of coronary heart disease and that genetically elevated levels of CRP are not associated with coronary heart disease risk (Collaboration et al., 2011; Elliott et al., 2009). Thus, CRP levels serve as a risk marker but is not causally related to foam cell formation and coronary heart disease. Rather, CRP levels are closely correlated with the causal agent, which could be SAA (Vogel, 2013).
High blood levels of acute phase proteins are strongly associated with risk of coronary heart disease, but small increases may also modify disease risk (Ross, 1999). In a large meta-analysis, strong association between CRP concentration (used as a risk marker) and subsequent risk of coronary heart disease among individuals without initial vascular disease, were generally log-linear in shape with no obvious risk threshold (Emerging Risk Factors et al., 2010). This suggests that small lifestyle-induced increases in acute phase proteins, i.e. SAA (for example from adipose tissue or being a smoker) contribute to plaque formation and atherosclerosis.
Mechanistic evidence mostly comes from studies in APO E -/- mice, i.e. hyperlipidaemic mice.

Known modulating factors:
Modulating factor | Specification | Effects on the KER | References
Life style | High body mass index | Increased level of serum amyloid A (SAA) and C reactive protein (CRP), therefore increased risk of atherosclerosis. | (Johnson et al., 2004), (Emerging Risk Factors et al., 2010)
Life style | Smoking | Increased level of CRP, therefore increased risk of atherosclerosis. | (Johnson et al., 2004; Willeit et al., 2000), (Emerging Risk Factors et al., 2010)
Life style | Physical activity | Reduction of CRP levels in men and women with high levels of physical activity compared to persons with low physical activity, decrease risk of coronary heart disease. | (Emerging Risk Factors et al., 2010)
Medication | Intake of non-steroidal anti-inflammatory drugs | Reduction of CRP and other pro-inflammatory markers, decrease risk of atherosclerosis. | (Libby et al., 2019)
Medical conditions | Chronic inflammatory diseases | Increased level of acute phase proteins, therefore increased risk of atherosclerosis. | (Gabay & Kushner, 1999)
Medical conditions | Infectious diseases | Increased levels of CRP, therefore increased risk of atherosclerosis. | (Willeit et al., 2000)
Medical condition | History of diabetes | History of diabetes is associated with increased CRP levels and therefore increased risk of coronary heart disease in men and women | (Emerging Risk Factors et al., 2010)

Response-response relationship:
The concentration of blood C-reactive protein (CRP) and serum amyloid A (SAA) (Key event 1439) is associated with the risk of nonfatal myocardial infarction or fatal coronary heart disease (i.e. acute events due to the progression of atherosclerosis – Key event 1443) (Pai et al., 2004; Ridker et al., 2000).
The association can be calculated from prospective, epidemiological studies. This approach was used by the Dutch Expert Committee on Occupational Safety (DECOS) when establishing a health-based occupational exposure limit for diesel engine exhaust based on risk of lung cancer (https://www.healthcouncil.nl/documents/advisory-reports/2019/03/13/diesel-engine-exhaust).
The Nurses’ Health Study (NHS) and the Health Professionals Follow-up Study (HPFS) are prospective cohort investigations respectively involving 121,700 female U.S. registered nurses who were 30 to 55 years old at baseline in 1976 and 51,529 U.S. male health professionals who were 40 to 75 years old at baseline in 1986 (Pai et al., 2004). In the NHS, among women without cardiovascular disease or cancer before 1990, 249 women had a nonfatal myocardial infarction or fatal coronary heart disease between the date of blood drawing and follow-up in June 1998. In the HPFS, 266 men had a nonfatal myocardial infarction or fatal coronary heart disease between the date of blood drawing and the return of a follow-up questionnaire in year 2000.
In the NHS and HPFS studies, the associations between CRP in blood and risk of nonfatal myocardial infarction or fatal coronary heart disease for women and men were reported in Pai et al. (2004) (Pai et al., 2004), whereas the association for both SAA and CRP in NHS was reported in Ridker et al. (2000) (Ridker et al., 2000).
The dose-response relationships are shown in Figure 1. Here, plasma levels of CRP and SAA were closely associated with future risk of coronary heart disease (CHD).
Figure 1. Association between the relative risk (RR) of CHD in NHS as function of quartiles of serum levels of CRP and SAA from Ridker et al. (Ridker et al., 2000) and quintiles of CRP from the NHS and the HPFS studies from Pai et al. (Pai et al., 2004). The trend lines are linear associations, as these gave the highest R2 values.
According to the Danish Heart Foundation (https://hjerteforeningen.dk/alt-om-dit-hjerte/noegletal/), when a person reaches the age of 55 years, the lifetime risk of a cardiovascular event is 67% in men and 66% in women. Each year, 56,379 Danes are diagnosed with a cardiovascular disease, from which, 15,087 were diagnosed with are apoplexy and 16,050 with ischemic heart disease. As these diagnoses are regarded as manifestations of plaque progression, it means that 55% of the cardiovascular diagnoses are relate to plaque progression. The lifetime risk of these diseases is thus calculated as 0.66x0.55 (lifetime risk x %cardiovascular diseases) = 0.363 = 36%.
Based on this the lifetime risk, the relative risk of 1:100 excess cardiovascular disease was calculated as
RR= (1 + 36)/36= 1.02778
The relative risk of 1:1000 excess cardiovascular disease was calculated as
RR= (1+360)/360= 1.00278
If the relative risk of 1.02778 excess is used in the equations obtained in Figure 1 and presented in the next table, it is observed that in the studies by Ridker et. al and Pai et al., 6-54% increases in blood levels of CRP or SAA were associated with 1% increased risk of cardiovascular disease.
Biomarker | Equation of increased IRR | Increase of biomarker associated with 1% increased risk(1) | Baseline levels | Increase of biomarker in % of baseline level associated 1% increased risk
CRP women (Ridker et al., 2000) | ΔIRR = 0.4025 CRP (mg/L) | 0.07 mg/L | 0.6 mg/L | 0.07/0.6= 12%
SAA women (Ridker et al., 2000) | ΔIRR= 0.2013 SAA (mg/L) | 0.138 mg/L | 2.5 mg/L | 0.138/2.5=6%
CRP women (Pai et al., 2004) | ΔIRR= 0.1015 CRP (mg/L | 0.27 mg/L | 0.5 mg/L | 0.27/0.5=54%
CRP men (Pai et al., 2004) | ΔIRR= 0.2812 CRP (mg/L) | 0.099 mg/L | 0.27 mg/L | 0.099/0.27=37%
(1) The biomarker level is calculated as 0.02778/slope. For example, for CRP level in women CRP = 0.02778/0.4025 = 0.07 mg/L.

Time scale:
The limited available evidence suggests a time scale of years. In prospective epidemiological studies, baseline CRP and SAA levels were associated with subsequent risk of cardiovascular disease within the follow-up time (Emerging Risk Factors et al., 2010).
In a controlled clinical trial, anti-inflammatory therapy with an IL-1β antibody led to a significantly lowered CRP levels and a significantly lowered rate of recurrent cardiovascular events during 48 months of treatment as compared to placebo among patients with previous myocardial infarction (Ridker et al., 2017).

Feedback loops:
Atherosclerosis is an inflammatory condition (Balci, 2011; Ross, 1999), therefore there are increased levels of pro-inflammatory factors, including acute phase proteins, than can sustain the progression of atherosclerosis (Kobiyama & Ley, 2018).

Taxonomic applicability:
Although atherosclerosis is mostly observed in adult humans, this condition begins early in life, and progresses through adulthood (McGill, McMahan, & Gidding, 2008; McMahan et al., 2005). Children with chronic inflammation diseases have shown to develop atherosclerosis in early childhood. (Tyrrell et al., 2010; Yamamura et al., 2014). In addition, atherosclerosis is manifested in males and females (Libby, 2021).
Additional risk factors such as high cholesterol levels, smoking and obesity are known risk factors for coronary heart disease.

References:
Balci, B. (2011). The modification of serum lipids after acute coronary syndrome and importance in clinical practice. Curr Cardiol Rev, 7(4), 272-276. doi:10.2174/157340311799960690
Baumann, R., Brand, P., Chaker, A., Markert, A., Rack, I., Davatgarbenam, S., . . . Gube, M. (2018). Human nasal mucosal C-reactive protein responses after inhalation of ultrafine welding fume particles: positive correlation to systemic C-reactive protein responses. Nanotoxicology, 12(10), 1130-1147. doi:10.1080/17435390.2018.1498930
Bourdon, J. A., Halappanavar, S., Saber, A. T., Jacobsen, N. R., Williams, A., Wallin, H., . . . Yauk, C. L. (2012). Hepatic and pulmonary toxicogenomic profiles in mice intratracheally instilled with carbon black nanoparticles reveal pulmonary inflammation, acute phase response, and alterations in lipid homeostasis. Toxicol Sci, 127(2), 474-484. doi:10.1093/toxsci/kfs119
Christophersen, D. V., Moller, P., Thomsen, M. B., Lykkesfeldt, J., Loft, S., Wallin, H., . . . Jacobsen, N. R. (2021). Accelerated atherosclerosis caused by serum amyloid A response in lungs of ApoE(-/-) mice. FASEB J, 35(3), e21307. doi:10.1096/fj.202002017R
Collaboration, C. R. P. C. H. D. G., Wensley, F., Gao, P., Burgess, S., Kaptoge, S., Di Angelantonio, E., . . . Danesh, J. (2011). Association between C reactive protein and coronary heart disease: mendelian randomisation analysis based on individual participant data. BMJ, 342, d548. doi:10.1136/bmj.d548
Dong, Z., Wu, T., Qin, W., An, C., Wang, Z., Zhang, M., . . . An, F. (2011). Serum amyloid A directly accelerates the progression of atherosclerosis in apolipoprotein E-deficient mice. Mol Med, 17(11-12), 1357-1364. doi:10.2119/molmed.2011.00186
Elliott, P., Chambers, J. C., Zhang, W., Clarke, R., Hopewell, J. C., Peden, J. F., . . . Kooner, J. S. (2009). Genetic Loci associated with C-reactive protein levels and risk of coronary heart disease. JAMA, 302(1), 37-48. doi:10.1001/jama.2009.954
Emerging Risk Factors, C., Kaptoge, S., Di Angelantonio, E., Lowe, G., Pepys, M. B., Thompson, S. G., . . . Danesh, J. (2010). C-reactive protein concentration and risk of coronary heart disease, stroke, and mortality: an individual participant meta-analysis. Lancet, 375(9709), 132-140. doi:10.1016/S0140-6736(09)61717-7
Gabay, C., & Kushner, I. (1999). Acute-phase proteins and other systemic responses to inflammation. N Engl J Med, 340(6), 448-454. doi:10.1056/NEJM199902113400607
Johnson, B. D., Kip, K. E., Marroquin, O. C., Ridker, P. M., Kelsey, S. F., Shaw, L. J., . . . Blood, I. (2004). Serum amyloid A as a predictor of coronary artery disease and cardiovascular outcome in women: the National Heart, Lung, and Blood Institute-Sponsored Women's Ischemia Syndrome Evaluation (WISE). Circulation, 109(6), 726-732. doi:10.1161/01.CIR.0000115516.54550.B1
Kobiyama, K., & Ley, K. (2018). Atherosclerosis. Circ Res, 123(10), 1118-1120. doi:10.1161/CIRCRESAHA.118.313816
Lee, H. Y., Kim, S. D., Baek, S. H., Choi, J. H., & Bae, Y. S. (2013). Role of formyl peptide receptor 2 on the serum amyloid A-induced macrophage foam cell formation. Biochem Biophys Res Commun, 433(2), 255-259. doi:10.1016/j.bbrc.2013.03.002
Lee, H. Y., Kim, S. D., Baek, S. H., Choi, J. H., Cho, K. H., Zabel, B. A., & Bae, Y. S. (2013). Serum amyloid A stimulates macrophage foam cell formation via lectin-like oxidized low-density lipoprotein receptor 1 upregulation. Biochem Biophys Res Commun, 433(1), 18-23. doi:10.1016/j.bbrc.2013.02.077
Libby, P. (2021). The changing landscape of atherosclerosis. Nature, 592(7855), 524-533. doi:10.1038/s41586-021-03392-8
Libby, P., Buring, J. E., Badimon, L., Hansson, G. K., Deanfield, J., Bittencourt, M. S., . . . Lewis, E. F. (2019). Atherosclerosis. Nat Rev Dis Primers, 5(1), 56. doi:10.1038/s41572-019-0106-z
Lindhorst, E., Young, D., Bagshaw, W., Hyland, M., & Kisilevsky, R. (1997). Acute inflammation, acute phase serum amyloid A and cholesterol metabolism in the mouse. Biochim Biophys Acta, 1339(1), 143-154. doi:10.1016/s0167-4838(96)00227-0
McGill, H. C., Jr., McMahan, C. A., & Gidding, S. S. (2008). Preventing heart disease in the 21st century: implications of the Pathobiological Determinants of Atherosclerosis in Youth (PDAY) study. Circulation, 117(9), 1216-1227. doi:10.1161/CIRCULATIONAHA.107.717033
McGillicuddy, F. C., de la Llera Moya, M., Hinkle, C. C., Joshi, M. R., Chiquoine, E. H., Billheimer, J. T., . . . Reilly, M. P. (2009). Inflammation impairs reverse cholesterol transport in vivo. Circulation, 119(8), 1135-1145. doi:10.1161/CIRCULATIONAHA.108.810721
McMahan, C. A., Gidding, S. S., Fayad, Z. A., Zieske, A. W., Malcom, G. T., Tracy, R. E., . . . McGill, H. C., Jr. (2005). Risk scores predict atherosclerotic lesions in young people. Arch Intern Med, 165(8), 883-890. doi:10.1001/archinte.165.8.883
Meek, R. L., Urieli-Shoval, S., & Benditt, E. P. (1994). Expression of apolipoprotein serum amyloid A mRNA in human atherosclerotic lesions and cultured vascular cells: implications for serum amyloid A function. Proc Natl Acad Sci U S A, 91(8), 3186-3190. doi:10.1073/pnas.91.8.3186
Monse, C., Hagemeyer, O., Raulf, M., Jettkant, B., van Kampen, V., Kendzia, B., . . . Merget, R. (2018). Concentration-dependent systemic response after inhalation of nano-sized zinc oxide particles in human volunteers. Part Fibre Toxicol, 15(1), 8. doi:10.1186/s12989-018-0246-4
Pai, J. K., Pischon, T., Ma, J., Manson, J. E., Hankinson, S. E., Joshipura, K., . . . Rimm, E. B. (2004). Inflammatory markers and the risk of coronary heart disease in men and women. N Engl J Med, 351(25), 2599-2610. doi:10.1056/NEJMoa040967
Ridker, P. M., Everett, B. M., Thuren, T., MacFadyen, J. G., Chang, W. H., Ballantyne, C., . . . Group, C. T. (2017). Antiinflammatory Therapy with Canakinumab for Atherosclerotic Disease. N Engl J Med, 377(12), 1119-1131. doi:10.1056/NEJMoa1707914
Ridker, P. M., Hennekens, C. H., Buring, J. E., & Rifai, N. (2000). C-reactive protein and other markers of inflammation in the prediction of cardiovascular disease in women. N Engl J Med, 342(12), 836-843. doi:10.1056/NEJM200003233421202
Rivera, M. F., Lee, J. Y., Aneja, M., Goswami, V., Liu, L., Velsko, I. M., . . . Kesavalu, L. N. (2013). Polymicrobial infection with major periodontal pathogens induced periodontal disease and aortic atherosclerosis in hyperlipidemic ApoE(null) mice. PLoS One, 8(2), e57178. doi:10.1371/journal.pone.0057178
Robertson, S., Colombo, E. S., Lucas, S. N., Hall, P. R., Febbraio, M., Paffett, M. L., & Campen, M. J. (2013). CD36 mediates endothelial dysfunction downstream of circulating factors induced by O3 exposure. Toxicol Sci, 134(2), 304-311. doi:10.1093/toxsci/kft107
Ross, R. (1999). Atherosclerosis--an inflammatory disease. N Engl J Med, 340(2), 115-126. doi:10.1056/NEJM199901143400207
Saber, A. T., Jacobsen, N. R., Jackson, P., Poulsen, S. S., Kyjovska, Z. O., Halappanavar, S., . . . Vogel, U. (2014). Particle-induced pulmonary acute phase response may be the causal link between particle inhalation and cardiovascular disease. Wiley Interdiscip Rev Nanomed Nanobiotechnol, 6(6), 517-531. doi:10.1002/wnan.1279
Thompson, J. C., Jayne, C., Thompson, J., Wilson, P. G., Yoder, M. H., Webb, N., & Tannock, L. R. (2015). A brief elevation of serum amyloid A is sufficient to increase atherosclerosis. J Lipid Res, 56(2), 286-293. doi:10.1194/jlr.M054015
Thompson, J. C., Wilson, P. G., Shridas, P., Ji, A., de Beer, M., de Beer, F. C., . . . Tannock, L. R. (2018). Serum amyloid A3 is pro-atherogenic. Atherosclerosis, 268, 32-35. doi:10.1016/j.atherosclerosis.2017.11.011
Tyrrell, P. N., Beyene, J., Feldman, B. M., McCrindle, B. W., Silverman, E. D., & Bradley, T. J. (2010). Rheumatic disease and carotid intima-media thickness: a systematic review and meta-analysis. Arterioscler Thromb Vasc Biol, 30(5), 1014-1026. doi:10.1161/ATVBAHA.109.198424
Vogel, U. (2013). Commentary. Atherosclerosis, 228(2), 324. doi:10.1016/j.atherosclerosis.2012.11.014
Wang, X., Chai, H., Wang, Z., Lin, P. H., Yao, Q., & Chen, C. (2008). Serum amyloid A induces endothelial dysfunction in porcine coronary arteries and human coronary artery endothelial cells. Am J Physiol Heart Circ Physiol, 295(6), H2399-2408. doi:10.1152/ajpheart.00238.2008
Willeit, J., Kiechl, S., Oberhollenzer, F., Rungger, G., Egger, G., Bonora, E., . . . Muggeo, M. (2000). Distinct risk profiles of early and advanced atherosclerosis: prospective results from the Bruneck Study. Arterioscler Thromb Vasc Biol, 20(2), 529-537. doi:10.1161/01.atv.20.2.529
Yamamura, K., Takada, H., Uike, K., Nakashima, Y., Hirata, Y., Nagata, H., . . . Hara, T. (2014). Early progression of atherosclerosis in children with chronic infantile neurological cutaneous and articular syndrome. Rheumatology (Oxford), 53(10), 1783-1787. doi:10.1093/rheumatology/keu180